Reaction: 1-methyl-7H-xanthine (MNXM1106901) + H(+) (MNXM1) + O2 (MNXM735438) + NADPH (MNXM738702) = formaldehyde (MNXM1364673) + xanthine (MNXM174) + NADP(+) (MNXM5) + H2O (WATER)
Mass and charge balanced.
Compounds:
- 1-methyl-7H-xanthine (MNXM1106901; chebi:68444), C6H6N4O2, charge 0, SMILES CN1C(=O)NC2=C(NC=N2)C1=O
- H(+) (MNXM1; mnx:PROTON), H, charge 1, SMILES [H+]
- O2 (MNXM735438; chebi:15379), O2, charge 0, SMILES O=O
- NADPH (MNXM738702; chebi:57783), C21H26N7O17P3, charge -4, SMILES NC(=O)C1=CN([C@@H]2O[C@H](COP(=O)([O-])OP(=O)([O-])OC[C@H]3O[C@@H](N4C=NC5=C4N=CN=C5N)[C@H](OP(=O)([O-])[O-])[C@@H]3O)[C@@H](O)[C@H]2O)C=CC1
- formaldehyde (MNXM1364673; chebi:16842), CH2O, charge 0, SMILES [H]C([H])=O
- xanthine (MNXM174; chebi:17712), C5H4N4O2, charge 0, SMILES O=C1NC(=O)C2=C(NC=N2)N1
- NADP(+) (MNXM5; chebi:58349), C21H25N7O17P3, charge -3, SMILES NC(=O)C1=CC=C[N+]([C@@H]2O[C@H](COP(=O)([O-])OP(=O)([O-])OC[C@H]3O[C@@H](N4C=NC5=C4N=CN=C5N)[C@H](OP(=O)([O-])[O-])[C@@H]3O)[C@@H](O)[C@H]2O)=C1
- H2O (WATER; mnx:WATER), H2O, charge 0, SMILES [H]O[H]

The same reaction in each source database:
- KEGG: 1-Methylxanthine + NADPH + H+ + Oxygen <=> Xanthine + NADP+ + Formaldehyde + H2O
- ModelSEED: NADPH + O2 + H+ + 1-Methylxanthine = H2O + NADP + Formaldehyde + XAN
- VMH: Nicotinamide adenine dinucleotide phosphate - reduced + O2 + h + 1-Methylxanthine => Water + Nicotinamide adenine dinucleotide phosphate + formaldehyde + Xanthine

Names: 1-methylxanthine:oxygen oxidoreductase (N1-demethylating); R07970; methylxanthine N(1)-demethylase
EC numbers: 1.13.12.-; 1.14.13.178 (methylxanthine N(1)-demethylase)
Source identifiers: KEGG R07970, ModelSEED rxn07760, VMH 1MXNTHNOR
MetaNetX MNXR111553
